EC 1.1.7.1: 4-hydroxybenzoyl-CoA reductase

Reaction catalysed:
- oxidized 2[4Fe-4S]-[ferredoxin] + benzoyl-CoA + H2O = 4-hydroxybenzoyl-CoA + reduced 2[4Fe-4S]-[ferredoxin] + 2 H(+)
Comments:
- A molybdenum-flavin-iron-sulfur protein that is involved in the anaerobic pathway of phenol metabolism in bacteria.
- A ferredoxin with two [4Fe-4S] clusters functions as the natural electron donor.
- Formerly EC 1.3.7.9 and EC 1.3.99.20.
Class: Oxidoreductases (EC 1.-.-.-) > Acting on the CH-OH group of donors (EC 1.1.-.-) > With an iron-sulfur protein as acceptor (EC 1.1.7.-)
Rhea reactions: oxidized 2[4Fe-4S]-[ferredoxin] + benzoyl-CoA + H2O = 4-hydroxybenzoyl-CoA + reduced 2[4Fe-4S]-[ferredoxin] + 2 H(+) (RHEA:29603)
Cofactors recorded on its proteins: Mo-molybdopterin cytosine dinucleotide (1), FAD (1), [4Fe-4S] cluster (1), [2Fe-2S] cluster (1)

Swiss-Prot proteins (3 in 1 organisms):
- Thauera aromatica: hcrA (O33819), hcrB (O33820), hcrC (O33818)
